Curated lipid reactions of one Homo sapiens enzyme (SwissLipids):

1. O2 + (24S)-24-hydroxycholesterol + reduced-[NADPH--hemoprotein reductase] => H2O + (24S)-7alpha-dihydroxycholesterol + H+ + oxidized-[NADPH--hemoprotein reductase] (RHEA:46125)

This is CYP39A1 (24-hydroxycholesterol 7-alpha-hydroxylase, Q9NYL5), Homo sapiens.